MNXR199548: reaction in the MetaNetX namespace

Reaction: (2S,6E)-2-amino-6-{[(3S,4R,5R)-3,4,5,6-tetrahydroxy-2-oxohexyl]imino}hexanoate + H(+) + H2O2 = N(6)-(D-fructosyl)-L-lysine + O2
Mass and charge balanced.
Compounds:
- (2S,6E)-2-amino-6-{[(3S,4R,5R)-3,4,5,6-tetrahydroxy-2-oxohexyl]imino}hexanoate (MNXM1559595; metacycM:CPD-25254), C12H22N2O7, charge 0, SMILES [NH3+][C@@H](CCC/C=N/CC(=O)[C@@H](O)[C@H](O)[C@H](O)CO)C(=O)[O-]
- H(+) (MNXM1; mnx:PROTON), H, charge 1, SMILES [H+]
- H2O2 (MNXM732620; chebi:16240), H2O2, charge 0, SMILES [H]OO[H]
- N(6)-(D-fructosyl)-L-lysine (MNXM1742; chebi:61393), C12H25N2O7, charge 1, SMILES [NH3+][C@@H](CCCC[NH2+]CC(=O)[C@@H](O)[C@H](O)[C@H](O)CO)C(=O)[O-]
- O2 (MNXM735438; chebi:15379), O2, charge 0, SMILES O=O

The same reaction in each source database:
- MetaCyc RXN-22798: N6-(1-deoxy-D-fructos-1-yl)-L-lysine + dioxygen => (2S,6E)-2-amino-6-{[(3S,4R,5R)-3,4,5,6-tetrahydroxy-2-oxohexyl]imino}hexanoate + hydrogen peroxide + H+
